# CFH
Organism: Homo sapiens
Identifier: P08603
Protein name: Complement factor H

Regulation collected from pathway and interaction resources:
CFHR1 (Complement factor H-related protein 1) inhibits CFH [HINT, HPRD, IntAct, KEGG-MEDICUS, SIGNOR, SPIKE; PMID 19528535, 28533443, 8663389, 27814381, 16189514]
PTX3 (Pentraxin-related protein PTX3) activates CFH [HINT, HPRD, InnateDB, IntAct, Lit-BM-17, SIGNOR; PMID 19050261, 19632990, 22786770, 28533443]
Signalling regulators without a cited paper, each inhibits CFH: CFHR2, CFHR3, CFHR5 [KEGG-MEDICUS]; CFHR4 [KEGG, KEGG-MEDICUS]
Signalling regulators without a cited paper, each activates CFH: IFNG [Wang]
AR (Androgen receptor) regulates transcription of CFH [HTRIdb; PMID 20610535]
FOXO3 (Forkhead box protein O3) represses transcription of CFH [ExTRI, NTNU.Curated; PMID 17558024]
FOXP3 (Forkhead box protein P3) regulates transcription of CFH [HTRIdb; PMID 20554955]
SIRT1 (NAD-dependent protein deacetylase sirtuin-1) represses transcription of CFH [TRRUST; PMID 17558024]
hsa-miR-146;hsa-miR-146a targets the mRNA of CFH [miRTarBase; PMID 18801740, 19540598]
hsa-miR-155* targets the mRNA of CFH [miRTarBase; PMID 33037565]
Binding partners, no direction known: CFH [HINT, IntAct; PMID 19225461, 19505476, 19850925, 21317894, 22320225, 23133374, 25402769, 28258151, 28671664]

Intercellular roles and location: extracellular, intracellular, secreted